# Interrupted aortic arch
Organism: Homo sapiens
Source: DisGeNet, disease

Members (7):
1. CFC1, GATA6, GDF1, NKX2-5, NKX2-6, TBX1, ZFPM2